Dengue virus and the host innate immune response
Dengue virus and the host innate immune response. Naoko Uno, et al. Emerg Microbes Infect. 2018;7:167. PMC6177401, F5

a Type I IFN signaling inhibition (blue): NS2a, NS4a, and NS4b complex inhibit signal transducer and activator of transcription 1 (STAT1) signaling after IFNα/β receptor activation. NS5 will cause proteasomal degradation of STAT2 by binding with the host ubiquitin protein ligase E3 component N-recognin 4 (UBR4). b Complement evasion (red): NS1 hexamer inhibits the formation of the classical pathway C3 convertase by binding to C4, C1s, and C4b. NS1 inhibits neutralization by the mannose-binding lectin (MBL) pathway by binding to MBL. NS1 blocks membrane attack complex (MAC) formation by binding to complement regulators vitronectin (VN), C9, or clusterin (Clu)

Possible Homo sapiens genes, matched automatically to the figure's text: TYK2, JAK1, C4B, C3, STAT2, STAT1, C1S, UBR4
